One subsystem of iJO1366, a genome-scale metabolic model of Escherichia coli str. K-12 substr. MG1655: 9 reactions and 8 genes.

1. Aminoacetone:oxygen oxidoreductase(deaminating)(flavin-containing), EC 1.4.3.4, 1.4.3.21, 1.4.3.6
   Aminoacetone + H2O + O2 => Hydrogen peroxide + Methylglyoxal + Ammonium  (cytosol)
   Rhea 28187, 28189; KEGG R02529; MetaNetX MNXR95149

2. Aldose reductase (methylglyoxal), EC 1.1.1.-
   H+ + Methylglyoxal + NADPH => Acetol cytosol + NADP+  (cytosol)
   Genes: dkgA [b3012] or dkgB [b0207] or yeaE [b1781] or gpr [b3001]
   Rhea 27986, 27988; KEGG R02528; MetaNetX MNXR95788

3. Glyoxalase III, EC 4.2.1.130
   H2O + Methylglyoxal => H+ + D-Lactate  (cytosol)
   Rhea 27757, 27755; KEGG R09796; MetaNetX MNXR100354

4. D-Lactaldehyde:NAD+ 1-oxidoreductase, EC 1.1.1.79, 1.1.1.78
   H+ + Methylglyoxal + NADH => D-Lactaldehyde + NAD+  (cytosol)
   Genes: gldA [b3945]
   Rhea 24531, 24529; KEGG R02527; MetaNetX MNXR101008

5. Lacaldehyde reductase (R-propane-1,2-diol forming), EC 1.1.1.77
   H+ + D-Lactaldehyde + NADH <=> (R)-Propane-1,2-diol + NAD+  (cytosol)
   Rhea 23872, 23874; KEGG R03080; MetaNetX MNXR95713

6. L-Lactaldehyde:NADP+ 1-oxidoreductase, EC 1.1.1.283, 1.2.1.49
   H+ + Methylglyoxal + NADPH => L-Lactaldehyde + NADP+  (cytosol)
   Rhea 21750, 21749; KEGG R02260; MetaNetX MNXR101010

7. Lactoylglutathione lyase, EC 4.4.1.5
   Reduced glutathione + Methylglyoxal => (R)-S-Lactoylglutathione  (cytosol)
   Genes: gloA [b1651]
   Rhea 19071, 19072; KEGG R02530; MetaNetX MNXR100355

8. Hydroxyacylglutathione hydrolase, EC 3.1.2.6
   H2O + (R)-S-Lactoylglutathione => Reduced glutathione + H+ + D-Lactate  (cytosol)
   Genes: gloB [b0212]
   Rhea 25246, 25247; KEGG R01736; MetaNetX MNXR100353

9. Methylglyoxal synthase, EC 4.2.3.3
   Dihydroxyacetone phosphate => Methylglyoxal + Phosphate  (cytosol)
   Genes: mgsA [b0963]
   Rhea 17939, 17938; KEGG R01016; MetaNetX MNXR101551

Genes: dkgA, dkgB, yeaE, gpr, gloB, gldA, gloA, mgsA

Subsystem: Methylglyoxal Metabolism